# Adhesion by Osteopontin
Organism: Homo sapiens
Source: CellPhoneDB v5

Ligand -> receptor pairs (+ joins subunits):
1. SPP1 -> ITGB1+ITGA4 (ligand-receptor; PMID 1830891, 8970045)
2. SPP1 -> ITGB1+ITGA9 (ligand-receptor; PMID 1830891, 8970045)
3. SPP1 -> ITGAV+ITGB3 (ligand-receptor; PMID 24442579)

Ligand-side genes: SPP1 (Osteopontin)
Receptor genes: ITGA4 (Integrin alpha-4); ITGA9 (Integrin alpha-9); ITGAV (Integrin alpha-V); ITGB1 (Integrin beta-1); ITGB3 (Integrin beta-3)